Starch biosynthesis in Hordeum vulgare (Barley)

Class: Glycan biosynthesis

Member: Glucose-1-phosphate adenylyltransferase large subunit 1, chloroplastic/amyloplastic, UniProt P30524, EC 2.7.7.27
  alpha-D-glucose 1-phosphate + ATP + H(+) = ADP-alpha-D-glucose + diphosphate [RHEA:12120]
  Regulation: Highly active without 3'phosphoglycerate, and is only slightly affected by the activator 3'phosphoglycerate and inhibitor orthophosphate.
  Location: Plastid, chloroplast. Plastid, amyloplast
Member: Glucose-1-phosphate adenylyltransferase small subunit, chloroplastic/amyloplastic, UniProt P55238, EC 2.7.7.27
  alpha-D-glucose 1-phosphate + ATP + H(+) = ADP-alpha-D-glucose + diphosphate [RHEA:12120]
  Regulation: Activated by 3'phosphoglycerate, inhibited by orthophosphate. Allosteric regulation.
  Location: Plastid, chloroplast. Plastid, amyloplast
Member: Glucose-1-phosphate adenylyltransferase large subunit 2, UniProt P55239, EC 2.7.7.27
  alpha-D-glucose 1-phosphate + ATP + H(+) = ADP-alpha-D-glucose + diphosphate [RHEA:12120]
  Regulation: Highly active without 3'phosphoglycerate, and is only slightly affected by the activator 3'phosphoglycerate and inhibitor orthophosphate.
  Location: Plastid, chloroplast. Plastid, amyloplast
Member: Granule-bound starch synthase 1b, chloroplastic/amyloplastic, UniProt Q8LL05, EC 2.4.1.242
  an NDP-alpha-D-glucose + [(1->4)-alpha-D-glucosyl](n) = [(1->4)-alpha-D-glucosyl](n+1) + a ribonucleoside 5'-diphosphate + H(+) [RHEA:15873]
  Location: Plastid, chloroplast. Plastid, amyloplast
  Function: Involved in the synthesis of amylose in endosperm.
Member: Granule-bound starch synthase 1, chloroplastic/amyloplastic, gene WAXY, UniProt P09842, EC 2.4.1.242
  an NDP-alpha-D-glucose + [(1->4)-alpha-D-glucosyl](n) = [(1->4)-alpha-D-glucosyl](n+1) + a ribonucleoside 5'-diphosphate + H(+) [RHEA:15873]
  Location: Plastid, chloroplast. Plastid, amyloplast
